ApoE and AB interaction
Alzheimer disease. David S. Knopman, et al. Nat Rev Dis Primers. ;7(1):33-33. PMC8574196, F3

In one pathway, monomeric β-amyloid (Aβ) aggregates into oligomers, then into fibrils and finally becomes part of amyloid plagues. ABCA1 participates in the lipidation of ApoE, which has a strong effect on Aβ fibrillization. ApoE complexes with Aβ monomers and, by interacting with the low-density lipoprotein receptor (LDLR) and LDL receptor-related protein 1 (LRP1), transports Aβ into the perivascular spaces around arterioles and venules for removal by the glymphatic pathway. Heparan sulfate proteoglycan (HSPG) also interacts with LRP1 and Aβand influences its oligomerization. Within the perivascular space, Aβ can aggregate, which leads to cerebral amyloid angiopathy (CAA), which in turn can damage the vascular wall, leading to micro haemorrhages. Through the triggering receptor expressed on myeloid cells 2 (TREM2), lipoproteins, including ApoE, influence the phagocytic properties of microglia and might influence plague removal. Adapted with permission from REF., Elsevier.

Automatic matches of the figure's words to Homo sapiens gene names (unchecked): APOE, LDLR, LRP1, ABCA1, TREM2
